Taurine and hypotaurine metabolism: reactions of human microbiome metabolites

Source: MiMeDB, the Microbial Metabolites Database

Reactions (main precursor => main product)
3-Sulfinoalanine => Carbon dioxide; enzyme: cysteine sulfinic acid decarboxylase; type: 3-sulfino-l-alanine carboxy-lyase; found in 1 microbe; source VMH
3-Sulfinoalanine => Cysteic acid; type: cysteinesulfinic acid oxidase; found in 1 microbe; source VMH